AMP biosynthesis via salvage pathway in Yersinia pestis bv. Antiqua (strain Antiqua)

Class: Purine metabolism

Sub-pathway: AMP from ADP
Step 1 of 1: Adenylate kinase, gene adk (YPA_2611), UniProt Q1C4P9, EC 2.7.4.3
  AMP + ATP = 2 ADP [RHEA:12973]
  Location: Cytoplasm
  Evidence for the pathway: by sequence model

Sub-pathway: AMP from adenine
Step 1 of 1: Adenine phosphoribosyltransferase, gene apt (YPA_2617), UniProt Q1C4P3, EC 2.4.2.7
  AMP + diphosphate = 5-phospho-alpha-D-ribose 1-diphosphate + adenine [RHEA:16609]
  Location: Cytoplasm
  Function: Catalyzes a salvage reaction resulting in the formation of AMP, that is energically less costly than de novo synthesis.
  Evidence for the pathway: by sequence model
